Type: peptide

Targets:
1. BB1 receptor [NMBR] (agonist, full agonist; pIC50 9.5-9.7; human; PMID 21729729)
2. BB2 receptor [GRPR] (agonist, full agonist; pIC50 7.7-7.8; human; PMID 21729729)

Ligand: neuromedin B (1-30) (human)